A KEGG ortholog group

## Reactions catalysed
* 14-Demethyllanosterol + 6 Ferrocytochrome b5 + 3 Oxygen + 6 H+ <=> 4alpha-Methylzymosterol-4-carboxylate + 6 Ferricytochrome b5 + 4 H2O (R07509)
* 4,4-Dimethyl-5alpha-cholest-7-en-3beta-ol + 6 Ferrocytochrome b5 + 3 Oxygen + 6 H+ <=> 3beta-Hydroxy-4beta-methyl-5alpha-cholest-7-ene-4alpha-carboxylate + 6 Ferricytochrome b5 + 4 H2O (R10057)
* 4alpha-Methylzymosterol + 6 Ferrocytochrome b5 + 3 Oxygen + 6 H+ <=> 4alpha-Carboxy-5alpha-cholesta-8,24-dien-3beta-ol + 6 Ferricytochrome b5 + 4 H2O (R12403)
* 4,4-Dimethyl-5alpha-cholest-7-en-3beta-ol + 3 NADPH + 3 H+ + 3 Oxygen <=> 3beta-Hydroxy-4beta-methyl-5alpha-cholest-7-ene-4alpha-carboxylate + 3 NADP+ + 4 H2O (R10058)

## Pathways
* Steroid biosynthesis (map00100)
* Metabolic pathways (map01100)
* Biosynthesis of secondary metabolites (map01110)

## Modules
* Cholesterol biosynthesis, FPP => cholesterol (M00101)
* Ergocalciferol biosynthesis, FPP => ergosterol/ergocalciferol (M00102)

## Diseases
* Microcephaly syndrome (H02132)

## Functional classification
* Enzymes > 1. Oxidoreductases > 1.14  Acting on paired donors, with incorporation or reduction of molecular oxygen > 1.14.18  With another compound as one donor, and incorporation of one atom of oxygen into the other donor > 1.14.18.9  4alpha-methylsterol monooxygenase

Name of this ortholog: methylsterol monooxygenase
KEGG ortholog K07750
Symbol: MESO1, ERG25
EC: 1.14.18.9

## Genes in model organisms
* Homo sapiens (human): FAXDC2, MSMO1
* Mus musculus (house mouse): Msmo1
* Saccharomyces cerevisiae (budding yeast): ERG25
* Rattus norvegicus (rat): Msmo1
* Danio rerio (zebrafish): msmo1
* Schizosaccharomyces pombe (fission yeast): erg25

## Cross-references
* COG: COG3000
* GO: 0000254

## References
* Fukushima H et al. Total enzymic synthesis of cholesterol from lanosterol. Cytochrome b5-dependence of 4-methyl sterol oxidase. J Biol Chem 256:4822-6 (1981) PMID:7228857
* Pascal S et al. Plant sterol biosynthesis. Identification and characterization of two distinct microsomal oxidative enzymatic systems involved in sterol C4-demethylation. J Biol Chem 268:11639-54 (1993) PMID:8505296
* Bard M et al. Cloning and characterization of ERG25, the Saccharomyces cerevisiae gene encoding C-4 sterol methyl oxidase. Proc Natl Acad Sci U S A 93:186-90 (1996) PMID:8552601
* Li L and Kaplan J. Characterization of yeast methyl sterol oxidase (ERG25) and identification of a human homologue. J Biol Chem 271:16927-33 (1996) PMID:8663358
